Glycerol degradation via glycerol kinase pathway in Bradyrhizobium sp. (strain ORS 278)

Class: Polyol metabolism

Sub-pathway: sn-glycerol 3-phosphate from glycerol
Step 1 of 1: Glycerol kinase, gene glpK (BRADO0987), UniProt A4YLX6, EC 2.7.1.30
  glycerol + ATP = sn-glycerol 3-phosphate + ADP + H(+) [RHEA:21644]
  Regulation: Inhibited by fructose 1,6-bisphosphate (FBP).
  Evidence for the pathway: by sequence model
